Pathway figure: Engineering Yarrowia lipolytica to Produce Glycoproteins Homogeneously Modified with the Universal Man3GlcNAc2 N-Glycan Core
Paper: Engineering Yarrowia lipolytica to Produce Glycoproteins Homogeneously Modified with the Universal Man3GlcNAc2 N-Glycan Core. Karen De Pourcq, et al. PLoS One. 2012;7(6):e39976. PMC3386995, F1

Caption: A: Standard N-glycosylation pathway in the ER. The early steps in N-glycosylation start with the synthesis of a dolichol-linked Man5GlcNAc2 glycan precursor that flips to the ER lumen, where it is further elongated with mannoses starting with the activity of Alg3p mannosyltransferase. The resulting dolichol-linked Man9GlcNAc2 precursor is then also glucosylated starting with the activity of Alg6p glucosyltransferase. When complete, the Glc3Man9GlcNAc2 glycan is transferred en bloc to the nascent polypeptide chain. These glycans are then subjected to a protein folding quality control process involving de-glucosylation by glucosidases I and II (GI, GII) and re-glucosylation glucosyltransferase. B: The engineering strategies used to obtain a Y. lipolytica strain that produces glycoproteins homogeneously modified with the trimannosyl core N-glycan (Man3GlcNAc2). First, ALG3 was knocked out (1), then Alg6p was overexpressed (2), then GII was overexpressed (3), and finally α-1,2-mannosidase was overexpressed (4). Conforming to the representation proposed by the Consortium for Functional Glycomics Nomenclature Committee, the green and blue spheres represent mannose (Man) and glucose (Glc), respectively, and blue squares represent N-acetylglucosamine residues (GlcNAc). C: Man3GlcNAc2-glycans can be further modified to any complex-type N-glycan structure using a combination of glycosyl-transferases, either in vitro or in vivo.
